An enzyme

## Reaction
* GTP + H2O = GDP + phosphate

## Reactions in KEGG
* GTP + H2O <=> GDP + Orthophosphate (R00335)

## Substrates
* GTP; H2O

## Products
* GDP; phosphate

This enzyme is heterotrimeric G-protein GTPase.
EC 3.6.5.1
Class: Hydrolases > Acting on acid anhydrides > Acting on GTP to facilitate cellular and subcellular movement
Systematic name: GTP phosphohydrolase (signalling)

## Comment
* This group comprises GTP-hydrolysing systems, where GTP and GDP alternate in binding. This group includes stimulatory and inhibitory G-proteins such as Gs, Gi, Go and Golf, targetting adenylate cyclase and/or K+ and Ca2+ channels; Gq stimulating phospholipase C; transducin activating cGMP phosphodiesterase; gustducin activating cAMP phosphodiesterase. Golf is instrumental in odour perception, transducin in vision and gustducin in taste recognition. At least 16 different alpha subunits (39-52 kDa), 5 beta subunits (36 kDa) and 12 gamma subunits (6-9 kDa) are known.

## History
* EC 3.6.5.1 created 2000 as EC 3.6.1.46, transferred 2003 to EC 3.6.5.1

## References
* Neer EJ. Heterotrimeric G proteins: organizers of transmembrane signals. Cell 80:249-57 (1995) PMID:7834744
* Sprang SR. G protein mechanisms: insights from structural analysis. Annu Rev Biochem 66:639-78 (1997) PMID:9242920
* Bondarenko VA et al. Residues within the polycationic region of cGMP phosphodiesterase gamma subunit crucial for the interaction with transducin alpha subunit. Identification by endogenous ADP-ribosylation and site-directed mutagenesis. J Biol Chem 272:15856-64 (1997) PMID:9188484
* Ming D et al. Characterization and solubilization of bitter-responsive receptors that couple to gustducin. Proc Natl Acad Sci U S A 95:8933-8 (1998) PMID:9671782
